Organism: Homo sapiens
EC: 2.3.1.5

Function
Participates in the detoxification of a plethora of hydrazine and arylamine drugs. Catalyzes the N- or O-acetylation of various arylamine and heterocyclic amine substrates and is able to bioactivate several known carcinogens.

Reactions catalysed
Paraxanthine + Acetyl-CoA => 5-Acetylamino-6-formylamino-3-methyluracil + Coenzyme A
Acetyl-CoA + Isoniazid => Coenzyme A + Acetylisoniazid
Acetyl-CoA + Hydrazine => Coenzyme A + Acetylhydrazine
Acetyl-CoA + Acetylhydrazine => Coenzyme A + Diacetylhydrazine

Enzyme or complex: Arylamine N-acetyltransferase 2 (NAT2, UniProt P11245)